Reaction: UDP (MNXM1102128) + H(+) (MNXM1) + (indol-3-yl)acetyl-myo-inositol 3-L-arabinoside (MNXM4194) = indole-3-acetyl-1D-myo-inositol (MNXM1106758) + UDP-beta-L-arabinopyranose (MNXM1108369)
Mass and charge balanced.
Compounds:
- UDP (MNXM1102128; chebi:58223), C9H11N2O12P2, charge -3, SMILES O=C1C=CN([C@@H]2O[C@H](COP(=O)([O-])OP(=O)([O-])[O-])[C@@H](O)[C@H]2O)C(=O)N1
- H(+) (MNXM1; mnx:PROTON), H, charge 1, SMILES [H+]
- (indol-3-yl)acetyl-myo-inositol 3-L-arabinoside (MNXM4194; chebi:28071), C21H27NO11, charge 0, SMILES O=C(CC1=CNC2=C1C=CC=C2)O[C@H]1[C@@H](O)[C@@H](O)[C@H](O[C@H]2OC[C@H](O)[C@H](O)[C@H]2O)[C@@H](O)[C@@H]1O
- indole-3-acetyl-1D-myo-inositol (MNXM1106758; chebi:15711), C16H19NO7, charge 0, SMILES O=C(CC1=CNC2=CC=CC=C12)O[C@@H]1[C@H](O)[C@H](O)[C@@H](O)[C@H](O)[C@H]1O
- UDP-beta-L-arabinopyranose (MNXM1108369; chebi:61457), C14H20N2O16P2, charge -2, SMILES O=C1C=CN([C@@H]2O[C@H](COP(=O)([O-])OP(=O)([O-])O[C@H]3OC[C@H](O)[C@H](O)[C@H]3O)[C@@H](O)[C@H]2O)C(=O)N1

The same reaction in each source database:
- Rhea: indole-3-acetyl-1D-myo-inositol + UDP-beta-L-arabinopyranose = (indol-3-yl)acetyl-myo-inositol 3-L-arabinoside + UDP + H(+)

Names: indolylacetylinositol arabinosyltransferase
EC numbers: 2.4.2.34 (indolylacetylinositol arabinosyltransferase)
Source identifiers: Rhea 19505
MetaNetX MNXR166026
